SELENBP1 (selenium binding protein 1)
Signalling relations curated in SPIKE. Organism: Homo sapiens.

Interacts with: RPA1 (IP) [PMID 16169070]; LRIF1 (Y2H) [PMID 16169070]; POLDIP2 (IP) [PMID 16169070]; TRIP13 (IP) [PMID 16189514]; RIF1 (Y2H) [PMID 17145710]; MED31 (IP) [PMID 16169070]; NR3C1 (IP) [PMID 16189514]